Organism: Chlamydia pneumoniae (Chlamydophila pneumoniae)

Member: 2-dehydro-3-deoxyphosphooctonate aldolase, gene kdsA (CPn_0721), UniProt Q9Z7I4, EC 2.5.1.55
  D-arabinose 5-phosphate + phosphoenolpyruvate + H2O = 3-deoxy-alpha-D-manno-2-octulosonate-8-phosphate + phosphate [RHEA:14053]
  Location: Cytoplasm
Member: 3-deoxy-manno-octulosonate cytidylyltransferase, gene kdsB (CPn_0235), UniProt Q9Z8U9, EC 2.7.7.38
  3-deoxy-alpha-D-manno-oct-2-ulosonate + CTP = CMP-3-deoxy-beta-D-manno-octulosonate + diphosphate [RHEA:23448]
  Location: Cytoplasm
  Evidence for the pathway: by sequence model

Pathway: lipopolysaccharide biosynthesis (bacterial outer membrane biogenesis) in Chlamydia pneumoniae (Chlamydophila pneumoniae).
